RPN13 (SGD:S000004413)
GO-CAM causal activity model. Organism: Saccharomyces cerevisiae S288C.

Annotated activities:
- RPN13 acts in ubiquitin-dependent protein catabolic process [mutant phenotype: PMID 11029046]
- RPN13 has ubiquitin binding [direct assay: PMID 18497817]
Other statements:
- RPN13 (located in proteasome storage granule) [direct assay: PMID 18504300]
- RPN13 (part of proteasome regulatory particle, lid subcomplex) [direct assay: PMID 11029046]